Level of organisation: Tissue
Component: object 3,3',5-triiodo-L-thyronine (CHEBI:18258), action decreased
Upstream events: Inhibition, Deiodinase 3
Downstream events: Altered, Thyroid hormone-dependent gene expression
Taxa (evidence): African clawed frog

Name: Increased, Triiodothyronine (T3) in tissues
Key event 1154, AOP-Wiki

Part of:
- Type III iodotyrosine deiodinase (DIO3) inhibition leading to altered amphibian metamorphosis (AOP 191, as key event)